Activation of the mTORC1 signaling by phosphorylation of GATOR1 subunit DEPDC5 by AKT1 and PIM1 (Human)
Organism: Homo sapiens
Type: Gene Ontology causal activity model
Gene products: AKT1, DEPDC5, PIM1, RRAGA, RRAGC

Steps, upstream to downstream:
1. protein serine/threonine kinase activity, enabled by PIM1 [PMID 31548394]
   input: DEPDC5 [PMID 31548394]
   part of: positive regulation of TORC1 signaling [PMID 31548394]
   directly negatively regulates (-) step 3 (DEPDC5 small GTPase binding) [PMID 31548394]

2. protein serine/threonine kinase activity, enabled by AKT1 [PMID 31548394]
   input: DEPDC5 [PMID 31548394]
   part of: positive regulation of TORC1 signaling [PMID 31548394]
   directly negatively regulates (-) step 3 (DEPDC5 small GTPase binding) [PMID 31548394]

3. small GTPase binding, enabled by DEPDC5 [PMID 35338845]
   input: RRAGA [PMID 35338845]; RRAGC [PMID 35338845]
   occurs in: lysosomal membrane [PMID 28199306]
   part of: negative regulation of TORC1 signaling (part of cellular response to amino acid starvation) [PMID 35338845]
   directly negatively regulates (-) step 4 (RRAGC GDP binding) [PMID 35338845]

4. GDP binding, enabled by RRAGC [PMID 31601708, PMID 31601764]
   occurs in: lysosomal membrane [PMID 31601708]
   part of: positive regulation of TORC1 signaling (part of cellular response to nutrient levels) [PMID 31601708]